Organism: Gillisella ampelina (strain ATCC BAA-846 / DSM 112012 / S4) (Agrobacterium vitis)

Sub-pathway: CO(2) and NH(3) from urea (urease route)
Step 1 of 1: Urease subunit gamma, gene ureA (Avi_3485), UniProt B9JR86, EC 3.5.1.5
  urea + 2 H2O + H(+) = hydrogencarbonate + 2 NH4(+) [RHEA:20557]
  Location: Cytoplasm
  Evidence for the pathway: by sequence model
Step 1 of 1: Urease subunit beta, gene ureB (Avi_3482), UniProt B9JR84, EC 3.5.1.5
  urea + 2 H2O + H(+) = hydrogencarbonate + 2 NH4(+) [RHEA:20557]
  Location: Cytoplasm
  Evidence for the pathway: by sequence model
Step 1 of 1: Urease subunit alpha, gene ureC (Avi_3477), UniProt B9JR81, EC 3.5.1.5
  urea + 2 H2O + H(+) = hydrogencarbonate + 2 NH4(+) [RHEA:20557]
  Cofactors: Ni cation
  Location: Cytoplasm
  Evidence for the pathway: by sequence model

Pathway: urea degradation (nitrogen metabolism) in Gillisella ampelina (strain ATCC BAA-846 / DSM 112012 / S4) (Agrobacterium vitis).
